Text mining of the figure suggests these Homo sapiens genes: LPCAT1, PTDSS1, PC, PEPC

Caption: Diagram of glycerophospholipid metabolism in ESCC. Glycerophospholipid metabolic pathway for the biosynthesis of glycerophosphate from lactate and glutamine under tumor cells starvation
Paper: Untargeted metabolomics analysis of esophageal squamous cell cancer progression. Tao Yang, et al. J Transl Med. 2022;20:127. PMC8919643, F4
Pathway figure: Untargeted metabolomics analysis of esophageal squamous cell cancer progression
